Pathway figure: The canonical T2R signaling pathway
Paper: Extraoral bitter taste receptors in health and disease. Ping Lu, et al. J Gen Physiol. 2017 Feb;149(2):181-197. PMC5299619, F1
Candidate Homo sapiens genes, from OCR of the figure and alias matching: TRPM5, PLCB2, CALHM1

Caption: The canonical T2R signaling pathway. (A) The invariant portion of T2R-mediated signaling in the tongue and extraoral cells/tissues includes bitter compounds binding (outside the cell; not depicted) with the receptors to increase intracellular calcium. (B) The remaining components of the T2R pathway in the taste bud.
